UMP biosynthesis via de novo pathway in Anoxybacillus flavithermus (strain DSM 21510 / WK1)

Class: Pyrimidine metabolism

Sub-pathway: (S)-dihydroorotate from bicarbonate
Step 3 of 3: Dihydroorotase, gene pyrC (Aflv_1805), UniProt B7GFA5, EC 3.5.2.3
  (S)-dihydroorotate + H2O = N-carbamoyl-L-aspartate + H(+) [RHEA:24296]
  Cofactors: Zn(2+)
  Evidence for the pathway: by sequence model

Sub-pathway: orotate from (S)-dihydroorotate (NAD(+) route)
Step 1 of 1: Dihydroorotate dehydrogenase B (NAD(+)), catalytic subunit, gene pyrD (Aflv_1801), UniProt B7GFA1, EC 1.3.1.14
  (S)-dihydroorotate + NAD(+) = orotate + NADH + H(+) [RHEA:13513]
  Cofactors: FMN
  Location: Cytoplasm
  Function: Catalyzes the conversion of dihydroorotate to orotate with NAD(+) as electron acceptor.
